# Octocog beta (genetical recombination) (JAN)
KEGG drug D10771

Properties
* Formula: C11794H18294N3220O3572S89
* Exact mass: 265034.3988
* Mol weight: 265198.85

Efficacy
* Bleeding suppressant, Replenisher (coagulation factor)

Targets
* F8* [HSA_VAR:2157v1]

Pathways of the targets
* Complement and coagulation cascades (hsa04610)

Networks
* Coagulation cascade (nt06514)

Class
* Blood modifier agent
* DG02016  Hemostatics
* DG02014  Blood coagulation accelerant
* DG02013  Blood coagulation factor

Classification
* Anatomical Therapeutic Chemical (ATC) classification > B BLOOD AND BLOOD FORMING ORGANS > B02 ANTIHEMORRHAGICS > B02B VITAMIN K AND OTHER HEMOSTATICS > B02BD Blood coagulation factors > B02BD02 Coagulation factor VIII
* Therapeutic category of drugs in Japan > 6  Agents against pathologic organisms and parasites > 63  Biological preparations > 634  Human blood preparations > 6349  Others
* Drug groups > Blood modifier agent > DG02016  Hemostatics > DG02014  Blood coagulation accelerant > DG02013  Blood coagulation factor > DG00170  Blood coagulation factor VIII
* Target-based classification of drugs > Peptidases and inhibitors > Other related factors > Complement and coagulation > F8* [HSA_VAR:2157v1]
* New drug approvals in Japan [br08318.html] > Drugs with new active ingredients

Comment
* recombinant factor VIII (BDDrFVIII)
* Therapeutic category: 6349
* ATC code: B02BD02
* Chemical structure group: DG00170
* Product (DG00170): D08798<JP> D05409<JP> D10227<JP> D10539<JP> D10758<JP> D10759<JP> D10760<JP> D10771<JP> D10818<JP> D10831<JP> D10842<JP> D12441<JP>

Cross-references
* PubChem: 312642100
